Tolvaptan
organism not stated, Comparative Toxicogenomics Database, MeSH D000077602

Interactions in context:
- Tolvaptan binds to and results in decreased activity of AVPR2 protein (PMID 10604960, 16181825, 18179782)
